Obesity and Breast Cancer: The Role of Crown-Like Structures in Breast Adipose Tissue in Tumor Progression, Prognosis, and Therapy
Obesity and Breast Cancer: The Role of Crown-Like Structures in Breast Adipose Tissue in Tumor Progression, Prognosis, and Therapy. Sara Socorro Faria, et al. J Breast Cancer. 2020 Jun;23(3):233-245. PMC7311368, F1

CLS = crown-like structures; IL = interleukin; TGF = transforming growth factor; FFA = free fatty acid; TNF = tumor necrosis factor; CCL = chemokine (C-C motif) ligand; VEGF = vascular endothelial growth factor.

Text mining of the figure suggests these Homo sapiens genes: IL1B, IL33, CCL2
